Candidate Homo sapiens genes, from OCR of the figure and alias matching: ABCA1, LCAT, ABCG1, CETP, ABCB11, ATP8B1, LDLR, TG

Caption: Regulation of HDL homeostasis by miRNAs. The liver is the site of HDL biogenesis, where ABCA1-mediated lipidation of lipid-poor apolipoprotein A-I (apoA-I) generates nascent HDL. Free cholesterol (FC) on nascent HDL particles is esterified to cholesteryl esters (CE) by lecithin-cholesterol acyltransferase (LCAT), converting nascent HDL to mature HDL. In turn, ABCG1 mediates cholesterol transfer to mature HDL. CETP mediates CE transfer from HDL to apolipoprotein B-containing lipoproteins (VLDL/LDL) in exchange for triglycerides (TG), promoting plasma cholesterol clearance by uptake of VLDL/LDL lipoproteins through the LDLR pathway. Hepatic SR-BI mediates removal of FC and CE from HDL, through the selective uptake pathway, and excess cholesterol is excreted from the liver into the bile. Both the ABC11 and ATP8B1 transporters promote hepatic clearance, directly via biliary lipid secretion and indirectly via arrangement of adequate canalicular membrane phospholipid asymmetry required for bile salt movement, respectively (net cholesterol movement out of the liver is depicted for simplicity). Numerous miRNAs regulate genes involved in cholesterol efflux and HDL homeostasis in various tissues, including the liver, brain and macrophage. Other microRNAs, such as miR-223, are carried on HDL particles and mediate extracellular signaling by repressing genes in target tissues. Black lines with a right angle at the end represent miRNA target genes that are repressed.
Paper: A big role for small RNAs in HDL homeostasis. Mireille Ouimet, et al. J Lipid Res. 2013 May;54(5):1161-1167. PMC3622313, F1
Pathway figure: Regulation of HDL homeostasis by miRNAs
